TANGO6 (Homo sapiens): relations recorded in Comparative Toxicogenomics Database

TANGO6 is affected by (-)-epigallocatechin 3-gallate [PMID 22079256]; Copper [PMID 20971185]; Resveratrol [PMID 23557933]; all-trans-retinoic acid [PMID 33167477]; aristolochic acid A [PMID 33212167]; benzo[a]pyrene [PMID 21632981, 21715664, 30157460]; benzo[a]pyrene diol epoxide I [PMID 26238291]; benzo[e]pyrene [PMID 30157460]; cadmium atom [PMID 35301059]; cylindrospermopsin [PMID 24921660]; doxorubicin [PMID 29803840]; formaldehyde [PMID 23649840]; leflunomide [PMID 28988120]; methapyrilene [PMID 30157460]; paracetamol [PMID 29067470]; potassium chromate [PMID 22079256]; urethane [PMID 28818685]; valproic acid [PMID 25979313].